Curated chemical-gene interactions, Comparative Toxicogenomics Database
Organism: Homo sapiens

The compound results in decreased expression of mRNA:
- GSTP1 (PMID 21402141)

The compound results in decreased expression of protein:
- GSTP1 (PMID 21402141)

Interactions in context:
- [the compound co-treated with Doxorubicin] results in increased phosphorylation of MAPK8 protein (PMID 21402141)

Compound: DLJ14 compound (MeSH C560357)
